MNXR164658: reaction in the MetaNetX namespace

Reaction: diphosphate (MNXM11) + AMP (MNXM728294) + 4-nitrobenzoyl-CoA (MNXM746895) = ATP (MNXM3) + CoA (MNXM727276) + 4-nitrobenzoate (MNXM8152)
Mass and charge balanced.
Compounds:
- diphosphate (MNXM11; chebi:33019), HO7P2, charge -3, SMILES [H]OP(=O)([O-])OP(=O)([O-])[O-]
- AMP (MNXM728294; chebi:456215), C10H12N5O7P, charge -2, SMILES NC1=NC=NC2=C1N=CN2[C@@H]1O[C@H](COP(=O)([O-])[O-])[C@@H](O)[C@H]1O
- 4-nitrobenzoyl-CoA (MNXM746895; chebi:142871), C28H35N8O19P3S, charge -4, SMILES CC(C)(COP(=O)([O-])OP(=O)([O-])OC[C@H]1O[C@@H](N2C=NC3=C2N=CN=C3N)[C@H](O)[C@@H]1OP(=O)([O-])[O-])[C@@H](O)C(=O)NCCC(=O)NCCSC(=O)C1=CC=C([N+](=O)[O-])C=C1
- ATP (MNXM3; chebi:30616), C10H12N5O13P3, charge -4, SMILES NC1=NC=NC2=C1N=CN2[C@@H]1O[C@H](COP(=O)([O-])OP(=O)([O-])OP(=O)([O-])[O-])[C@@H](O)[C@H]1O
- CoA (MNXM727276; chebi:57287), C21H32N7O16P3S, charge -4, SMILES CC(C)(COP(=O)([O-])OP(=O)([O-])OC[C@H]1O[C@@H](N2C=NC3=C2N=CN=C3N)[C@H](O)[C@@H]1OP(=O)([O-])[O-])[C@@H](O)C(=O)NCCC(=O)NCCS
- 4-nitrobenzoate (MNXM8152; chebi:142863), C7H4NO4, charge -1, SMILES O=C([O-])C1=CC=C([N+](=O)[O-])C=C1
EC numbers: 6.2.1.M32

The same reaction in each source database:
- MetaCyc RXN-20207: 4-nitrobenzoate + coenzyme A + ATP => 4-nitrobenzoyl-CoA + AMP + diphosphate
